afromosin
Homo sapiens, Comparative Toxicogenomics Database, MeSH C080240

Afromosin affects the activity of protein:
- ABCC1 (PMID 15796199)
